6-Thioinosine-5'-diphosphate (cpd16420) in ModelSEED biochemistry

formula C10H11N4O10P2S, charge -3, mass 442.0; SMILES O=P([O-])([O-])OP(=O)([O-])OC[C@H]1O[C@@H](n2cnc3c(=S)[nH]cnc32)[C@H](O)[C@@H]1O; InChIKey MHJZYMCYLFGDRD-KQYNXXCUSA-K

Synonyms: 6-Mercaptopurine ribonucleoside 5'-diphosphate

KEGG C16616

Formed in:
- 6-Thioinosine 5'-monophosphate => 6-Thioinosine-5'-diphosphate (rxn11769, EC 2.7.4.-)
- ATP + H+ + 6-Thioinosine 5'-monophosphate <=> ADP + 6-Thioinosine-5'-diphosphate (rxn12025, EC 2.7.4.-)
Consumed in:
- 6-Thioinosine-5'-diphosphate => 6-Thioinosine-5'-triphosphate (rxn11770, EC 2.7.4.-)
- ATP + 6-Thioinosine-5'-diphosphate <=> ADP + 6-Thioinosine-5'-triphosphate (rxn12026, EC 2.7.4.-)